Pathway figure: STAT3 influences cardiac fibrosis through multiple pathways
Paper: JAK/STAT3 signaling in cardiac fibrosis: a promising therapeutic target. Heng Jiang, et al. Front Pharmacol. 2024;15(NA). PMC10940489, F7
Automatic matches of the figure's words to Homo sapiens gene names (unchecked): STAT3, SMAD2, SMAD3, SMAD4

Caption: STAT3 influences cardiac fibrosis through multiple pathways. (1) The crosstalk between STAT3 and miR manifests in several ways: STAT3 can form either a direct feedback or an indirect feedback loop by binding with miR; it can also mediate the transcription of downstream miR; meanwhile, miR can influence the translation of STAT3 mRNA. (2) Positioned downstream of the TGF-β/SMAD signaling cascade, STAT3 might collaboratively regulate myocardial fibrosis with TGF-β. Their synergistic action could potentially be associated with the phosphorylation of STAT3. (By Figdraw)
